Left side:
- a 1-O-(1Z-alkenyl)-2-acyl-sn-glycero-3-phosphoethanolamine [1-(Z)-alk-1-enyl-2-acyl-sn-glycero-3-phosphoethanolamine zwitterion]: CHEBI:77290; formula C8H14NO7PR2, charge 0; SMILES */C=C\OC[C@H](COP(=O)([O-])OCC[NH3+])OC(*)=O
- choline: CHEBI:15354; formula C5H14NO, charge 1; SMILES C[N+](C)(C)CCO
Right side:
- a 1-O-(1Z-alkenyl)-2-acyl-sn-glycero-3-phosphocholine [1-(Z)-alk-1-enyl-2-acyl-sn-glycero-3-phosphocholine]: CHEBI:77286; formula C11H20NO7PR2, charge 0; SMILES */C=C\OC[C@H](COP(=O)([O-])OCC[N+](C)(C)C)OC(*)=O
- ethanolamine [ethanolaminium(1+)]: CHEBI:57603; formula C2H8NO, charge 1; SMILES [NH3+]CCO
Reaction SMILES (left to right): */C=C\OC[C@H](COP(=O)([O-])OCC[NH3+])OC(*)=O.C[N+](C)(C)CCO>>*/C=C\OC[C@H](COP(=O)([O-])OCC[N+](C)(C)C)OC(*)=O.[NH3+]CCO
Status: approved, chemically balanced.

These participants make up RHEA:36191: a 1-O-(1Z-alkenyl)-2-acyl-sn-glycero-3-phosphoethanolamine + choline = a 1-O-(1Z-alkenyl)-2-acyl-sn-glycero-3-phosphocholine + ethanolamine
Cross-references: KEGG R07386
